# 3-hydroxyphenylacetate,NADPH:oxygen oxidoreductase (6-hydroxylating)
KEGG reaction R02517

Equation:
3-Hydroxyphenylacetate + Oxygen + NADPH + H+ <=> Homogentisate + NADP+ + H2O

Compounds:
* H2O (C00001, H2O)
* NADPH (C00005, C21H30N7O17P3)
* NADP+ (C00006, C21H29N7O17P3)
* Oxygen (C00007, O2)
* H+ (C00080, H)
* Homogentisate (C00544, C8H8O4)
* 3-Hydroxyphenylacetate (C05593, C8H8O3)

Substrate-product pairs:
* NADPH / NADP+ (RC00001)
* Homogentisate / 3-Hydroxyphenylacetate (RC00046)

Pathways:
* Styrene degradation (map00643)
* Microbial metabolism in diverse environments (map01120)

Enzymes:
* 3-hydroxyphenylacetate 6-hydroxylase (EC 1.14.13.63)

Orthologs:
* 3-hydroxyphenylacetate 6-hydroxylase (PHACB, CYP504B1, K10438)

Comment:
* NADH (see R02515)

Cross-references:
* RHEA: 22207
